sterol:steryl ester interconversion (yeast) (MetaCyc pathway; reactions matched in BKMS-react)

1. oleoyl-CoA + ergosterol = CoA + ergosteryl oleate
   enzyme: sterol O-acyltransferase (EC 2.3.1.26) [Homo sapiens SOAT1, SOAT2; Mus musculus Soat1, Soat2]
   note: natural substrates
   ids: MetaCyc RXN-15134; BRENDA BS320759
2. oleoyl-CoA + lanosterol = CoA + lanosteryl oleate
   enzyme: sterol O-acyltransferase (EC 2.3.1.26) [Homo sapiens SOAT1, SOAT2; Mus musculus Soat1, Soat2]
   note: natural substrates
   ids: MetaCyc RXN-15132; BRENDA BS320763
3. ergosteryl oleate + H2O = ergosterol + oleate + H+
   enzyme: sterol esterase (EC 3.1.1.13) [Homo sapiens CEL, CES1, LDAH, LIPA, LIPN; Mus musculus Cel, Ces1, Ldah, Lipa, Lipn; Saccharomyces cerevisiae S288C TGL1, YEH1, YEH2]
   note: natural substrates
   ids: MetaCyc RXN-15135
4. lanosteryl oleate + H2O = lanosterol + oleate + H+
   enzyme: sterol esterase (EC 3.1.1.13) [Homo sapiens CEL, CES1, LDAH, LIPA, LIPN; Mus musculus Cel, Ces1, Ldah, Lipa, Lipn; Saccharomyces cerevisiae S288C TGL1, YEH1, YEH2]
   note: natural substrates
   ids: MetaCyc RXN-15133
Gene names in square brackets are Swiss-Prot proteins with that EC number.